# 6,7-dimethyl-8-ribityllumazine synthase 2 (gene RIBH2, UniProt P61711, HMDBP13898); also called DMRL synthase 2, LS 2, Lumazine synthase 2, BLS, Type II lumazine synthase

Organism: Brucella abortus bv. 1 str. 9-941
EC: 2.5.1.78
Specific function: Catalyzes the formation of 6,7-dimethyl-8-ribityllumazine by condensation of 5-amino-6-(D-ribitylamino)uracil with 3,4-dihydroxy-2-butanone 4-phosphate. This is the penultimate step in the biosynthesis of riboflavin. Displays low catalytic activity in comparison with the isozyme RibH1. Is a highly immunogenic protein. Activates dendritic cells (DCs) in vitro, increasing the levels of costimulatory molecules and the secretion of proinflammatory cytokines, and recruits DCs, B cells and CD8+ T cells in vivo, both effects in a TLR4-dependent manner. Induces the cross presentation of covalently attached peptides and generates a strong and long-lasting humoral immune response without adjuvants; TLR4 signaling is necessary for the induction of the cytotoxic response but not for antigen cross presentation. Elicits a TLR4-mediated protective response against B16 melanoma in mice, slowing tumor growth and prolonging mice survival.
Domains: DMRL_synthase (PF00885)

## Pathways
Biosynthesis of cofactors (map01240); Biosynthesis of secondary metabolites (map01110); riboflavin biosynthesis; Riboflavin metabolism (map00740)

## Associated metabolites
Lumazine

## Gene Ontology
Biological process: riboflavin biosynthetic process
Cellular component: cytoplasm; riboflavin synthase complex
Molecular function: 6,7-dimethyl-8-ribityllumazine synthase activity

## References
PMID 7664168, PMID 15805518